Toll-like receptor pathways
TLR4 Cross-Talk With NLRP3 Inflammasome and Complement Signaling Pathways in Alzheimer's Disease. Junling Yang, et al. Front Immunol. 2020;11:724. PMC7190872, F1

Toll-like receptor pathways. TLR1, TLR2, TLR4, TLR5, and TLR6 are mostly expressed on the cell surface and bind to bacterial products. When activated by LPS, TLR4 is internalized onto an endosome surface. The internalization triggers the release of TIRAP/MyD88, activating the TRAF6 pathway and resulting in activation of transcription factors, NF-kB and AP-1. The release of TIRAP/MyD88 from TLR4 allows for the signaling by TRAM/TRIF to commence from the endosome, also activating NF-kB as well as the transcription factor, IRF3. TLR3, TLR7, TLR8, and TLR9 are located on internal vesicles and bind to bacterial and viral nucleic acids. TLR7, TLR8, and TLR9 each activate NF-kB, as well as the transcription factor, IRF7, through the MyD88 pathway. TLR3 is the only toll-like receptor that does not activate via the MyD88 pathway and instead activates NF-kB and IRF3 through the TRIF pathway.

Candidate Homo sapiens genes, from OCR of the figure and alias matching: TLR1, TLR6, TLR5, TLR2, TLR4, TIRAP, MYD88, TRAF6, TLR3, TLR9, TLR8, TLR7, TRAF3, IRF3, IRF7
